Heme b Biosynthesis

ModelSEED biochemistry holds 23 reactions in this class.

Broader classes: Heme Biosynthesis; Porphyrin Compound Biosynthesis; Cofactor, Prosthetic Group, Electron Carrier, and Vitamin Biosynthesis

Narrower classes: Tetrapyrrole Biosynthesis

Pathways whose reactions all fall in this class (9):
- heme b biosynthesis I (aerobic) (5 reactions)
- heme b biosynthesis II (anaerobic) (4 reactions)
- heme b biosynthesis III (from siroheme) (3 reactions)
- heme b biosynthesis IV (Gram-positive bacteria) (5 reactions)
- superpathay of heme b biosynthesis from glutamate (13 reactions)
- superpathway of b heme biosynthesis from glycine (9 reactions)
- superpathway of heme b biosynthesis from uroporphyrinogen-III (7 reactions)
- tetrapyrrole biosynthesis I (from glutamate) (8 reactions)
- tetrapyrrole biosynthesis II (from glycine) (4 reactions)